# flagellar motility protein FlgQ
KEGG ortholog K24346
Symbol: flgQ

[Pathways]
Flagellar assembly (map02040)

[Functional classification]
KEGG Orthology (KO) > Brite Hierarchies > Protein families: signaling and cellular processes > Bacterial motility proteins
Bacterial motility proteins > Flagellar system > Flagellar assembly proteins > H and T rings

[References]
Sommerlad SM and Hendrixson DR. Analysis of the roles of FlgP and FlgQ in flagellar motility of Campylobacter jejuni. J Bacteriol 189:179-86 (2007) PMID:17041040
